A drug

## Properties
* Formula: C14H12N2
* Exact mass: 208.1000
* Mol weight: 208.26

## Efficacy
* Vasodilator

This drug is Bendazol (INN).
KEGG drug D07504
Also called: Dibazol (TN)

## Cross-references
* CAS: 621-72-7
* PubChem: 51091829
* LigandBox: D07504
* J-GLOBAL: J6.834I
